Category: primary central nervous system melanocytic neoplasms;uveal melanoma
Organism: Homo sapiens
Source: CancerGeneCensus, tumour types somatic

Members (2):
GNA11, GNAQ